# GZF1 (GDNF inducible zinc finger protein 1)

Organism: Homo sapiens
Source: TRRUST v2
Content: regulatory links found by sentence-based text mining and checked by hand

Repressed targets (1):
- HOXA10 (homeobox A10): PMID 16049025
